Familial dyskinesia with facial myokymia
KEGG disease H02389
Category: Nervous system disease

Familial dyskinesia with facial myokymia (FDFM) is an autosomal dominant disorder characterized by paroxysmal chorea, dystonia, and facial myokymia. Missense mutations in ADCY5 were reported as the cause of FDFM. ADCY5 is one of membrane-bound adenylyl cyclases. ADCY5 expression is particularly high in striatum and myocardium.

[Genes]
ADCY5 (adenylate cyclase 5)

[Pathways]
cAMP signaling pathway (hsa04024)
Glutamatergic synapse (hsa04724)
Cholinergic synapse (hsa04725)
Growth hormone synthesis, secretion and action (hsa04935)

[Classification]
Human diseases in ICD-11 classification > 21 Symptoms, signs or clinical findings, not elsewhere classified > Symptoms, signs or clinical findings of the nervous system > Symptoms or signs involving the nervous system > MB47  Abnormality of tonus and reflex

[Cross-references]
ICD-11: MB47.4
MeSH: C564676
OMIM: 606703

[References]
Chen YZ et al. Gain-of-function ADCY5 mutations in familial dyskinesia with facial myokymia. Ann Neurol 75:542-9 (2014) doi:10.1002/ana.24119
Chen YZ et al. Autosomal dominant familial dyskinesia and facial myokymia: single exome sequencing identifies a mutation in adenylyl cyclase 5. Arch Neurol 69:630-5 (2012) doi:10.1001/archneurol.2012.54
